L-valine biosynthesis in Mycobacterium leprae (strain TN)

Class: Amino-acid biosynthesis

Sub-pathway: L-valine from pyruvate
Step 1 of 4: Acetolactate synthase, gene ilvB (ML1696), UniProt O33112, EC 2.2.1.6
  2 pyruvate + H(+) = (2S)-2-acetolactate + CO2 [RHEA:25249]
  Cofactors: Mg(2+), thiamine diphosphate
Step 1 of 4: Acetolactate synthase small subunit, gene ilvH (ML1695), UniProt O33113, EC 2.2.1.6
  2 pyruvate + H(+) = (2S)-2-acetolactate + CO2 [RHEA:25249]
Step 2 of 4: Ketol-acid reductoisomerase (NADP(+)), gene ilvC (ML1694), UniProt O33114, EC 1.1.1.86
  (2R)-2,3-dihydroxy-3-methylbutanoate + NADP(+) = (2S)-2-acetolactate + NADPH + H(+) [RHEA:22068]
  (2R,3R)-2,3-dihydroxy-3-methylpentanoate + NADP(+) = (S)-2-ethyl-2-hydroxy-3-oxobutanoate + NADPH + H(+) [RHEA:13493]
  Cofactors: Mg(2+)
  Function: Involved in the biosynthesis of branched-chain amino acids (BCAA). Catalyzes an alkyl-migration followed by a ketol-acid reduction of (S)-2-acetolactate (S2AL) to yield (R)-2,3-dihydroxy-isovalerate. In the isomerase reaction, S2AL is rearranged via a Mg-dependent methyl migration to produce 3-hydroxy-3-methyl-2-ketobutyrate (HMKB). In the reductase reaction, this 2-ketoacid undergoes a metal-dependent reduction by NADPH to yield (R)-2,3-dihydroxy-isovalerate.
  Evidence for the pathway: by sequence model
Step 3 of 4: Dihydroxy-acid dehydratase, gene ilvD (ML2608), UniProt O06069, EC 4.2.1.9
  (2R)-2,3-dihydroxy-3-methylbutanoate => 3-methyl-2-oxobutanoate + H2O [RHEA:24809]
  (2R,3R)-2,3-dihydroxy-3-methylpentanoate => (S)-3-methyl-2-oxopentanoate + H2O [RHEA:27694]
  Cofactors: [2Fe-2S] cluster, Mg(2+)
  Function: Functions in the biosynthesis of branched-chain amino acids. Catalyzes the dehydration of (2R,3R)-2,3-dihydroxy-3-methylpentanoate (2,3-dihydroxy-3-methylvalerate) into 2-oxo-3-methylpentanoate (2-oxo-3-methylvalerate) and of (2R)-2,3-dihydroxy-3-methylbutanoate (2,3-dihydroxyisovalerate) into 2-oxo-3-methylbutanoate (2-oxoisovalerate), the penultimate precursor to L-isoleucine and L-valine, respectively.
  Evidence for the pathway: by sequence model
Step 4 of 4: Probable branched-chain-amino-acid aminotransferase, gene ilvE (ML0866), UniProt O32954, EC 2.6.1.42
  L-leucine + 2-oxoglutarate = 4-methyl-2-oxopentanoate + L-glutamate [RHEA:18321]
  L-isoleucine + 2-oxoglutarate = (S)-3-methyl-2-oxopentanoate + L-glutamate [RHEA:24801]
  L-valine + 2-oxoglutarate = 3-methyl-2-oxobutanoate + L-glutamate [RHEA:24813]
  Cofactors: pyridoxal 5'-phosphate
